SNRPC: pathway-derived functional interactions
Reactome functional interaction network. Organism: Homo sapiens.

- SNRPC acts on [catalysis, same complex, shared input] CCAR1, CDC40, CHERP, DDX42, DDX46, DHX15, DNAJC8, PHF5A, PPP1R8, PUF60, RBM17, RBM5, SF3A1, SF3A2, SF3A3, SF3B1, SF3B2, SF3B3, SF3B4, SF3B5, SF3B6, SMNDC1, SNRPA1, SNRPB2, SNRPN, TCERG1, U2SURP.
- SNRPC acts on [catalysis, shared input] ACIN1, BUD13, MFAP1, PNN, PQBP1, PRPF38A, RBMX2, RNPS1, SAP18, SNIP1, UBL5, WBP11, WBP4, ZMAT2.
- SNRPC acts on and is acted on by [catalysis, same complex, shared input] SNRPB, SNRPD1, SNRPD2, SNRPD3, SNRPE, SNRPF, SNRPG.
- SNRPC is acted on by [activation, same complex, shared input] U2AF2.
- SNRPC is acted on by [activation] DKFZP313J1712.
- SNRPC is functionally linked, without direction, to [same complex, shared input] ALYREF, DDX23, DDX39B, DDX5, DHX9, EFTUD2, FUS, GTF2F1, GTF2F2, HNRNPA1, HNRNPA2B1, HNRNPA3, HNRNPC, HNRNPD, HNRNPF, HNRNPH1, HNRNPH2, HNRNPK, HNRNPL, HNRNPM, HNRNPR, HNRNPU, HTATSF1, IK, LSM2, LSM3, LSM4, LSM5, LSM6, LSM7, LSM8, LUC7L3, MTREX, NCBP1, NCBP2, PCBP1, PCBP2, POLR2A, POLR2B, POLR2C, POLR2D, POLR2E, POLR2F, POLR2G, POLR2H, POLR2I, POLR2J, POLR2K, POLR2L, PPIH, PRP4K, PRPF3, PRPF31, PRPF4, PRPF40A, PRPF6, PRPF8, PTBP1, RBM10, RBM25, RBM39, RBM42, RBM7, RBMX, SART1, SF1, SMU1, SNRNP200, SNRNP27, SNRNP40, SNU13, SRRM1, SRRM2, SRRT, SRSF1, SRSF10, SRSF11, SRSF12, SRSF2, SRSF3, SRSF4, SRSF5, SRSF6, SRSF7, SRSF8, SRSF9, SUGP1, TRA2B, TXNL4A, U2AF1, U2AF1L4, USP39, YBX1.
- SNRPC is functionally linked, without direction, to [same complex] SNRNP70, SNRPA.